# NAD+-dependent succinate semialdehyde dehydrogenase (NADP-dependent glyceraldehyde-3-phosphate dehydrogenase, ALDH11A3, UniProt Q1WIQ6)

Organism: Arabidopsis thaliana
EC: 1.2.1.9
Copies in the complex: 2

## Function
Important as a means of generating NADPH for biosynthetic reactions.

## Reactions catalysed
Succinic acid semialdehyde + NAD + Water => 2 Hydrogen Ion + NADH + Succinic acid